A KEGG ortholog group

Pathways
  Virion - Bacteriophages T4 and T7 (map03259)

Functional classification
  KEGG Orthology (KO) > Brite Hierarchies > Viral protein families > Viral proteins
  Viral proteins > dsDNA viruses (phages) > Escherichia phage

This ortholog is Straboviridae head formation protein.
KEGG ortholog K26804
Symbol: gp40

References
  Miller ES et al. Bacteriophage T4 genome. Microbiol Mol Biol Rev 67:86-156, table of contents (2003) PMID:12626685
  Yap NL and Rao VB. Novel mutants in the 5' upstream region of the portal protein gene 20 overcome a gp40-dependent prohead assembly block in bacteriophage T4. J Mol Biol 263:539-50 (1996) PMID:8918937
